XRCC1 (Homo sapiens): relations recorded in Comparative Toxicogenomics Database
Gene-to-gene relations here were derived automatically, often by joining two papers through a shared chemical. They need not mean that one gene acts on the other.

XRCC1 changes the state of KRAS [PMID 16881598]; TP53 [PMID 12010862, 14602524, 16097394, 16881598].
XRCC1 controls production of NAD [PMID 35778544].
XRCC1 has its expression controlled by DNMT1; DNMT3A; EHMT2 [PMID 33378118]; FGF2 [PMID 37664457]; INS [PMID 28628672]; MAP2K1 [PMID 26046675]; NIPBL [PMID 35435490]; TP53 [PMID 36634904].
XRCC1 has its state changed by DNMT1; DNMT3A.
XRCC1 is affected by (-)-quinic acid [PMID 21751221]; 1-methylphenanthrene [PMID 17690111]; 17beta-estradiol [PMID 31614463]; 2,2',4,4',5,5'-hexachlorobiphenyl [PMID 18948301]; 2,2',4,4'-Tetrabromodiphenyl ether [PMID 18948301, 31675489]; 2,3,7,8-tetrachlorodibenzodioxine [PMID 16039398, 18762178, 21215274]; 2,4,6-tribromophenol [PMID 31675489]; 2,4-dibromophenyl 2,4,6-tribromophenyl ether [PMID 31675489]; 3,3',5,5'-tetrabromobisphenol A [PMID 31675489]; 3-isobutyl-1-methyl-7H-xanthine [PMID 28628672]; 4-(N-nitrosomethylamino)-1-(3-pyridyl)butan-1-one [PMID 35435490]; 4-hydroxyphenyl retinamide [PMID 16124896]; 5-aza-2'-deoxycytidine [PMID 22112500]; Arsenic [PMID 12773770, 17450239, 21332098, 33378118, 35490796]; Benzo[ghi]perylene [PMID 31518672]; Delta(9)-tetrahydrocannabinol [PMID 16039398]; FR900359 [PMID 37730182]; Flavonoids analog [PMID 15465739]; L-ascorbic acid [PMID 16124896, 22241526]; LY294002 [PMID 26046675]; N(alpha)-methyl-L-tryptophan [PMID 31054353]; N-acetyl-L-cysteine [PMID 18948301]; N-ethyl-N-nitrosourea [PMID 21071726]; Resveratrol [PMID 22056336, 26046675]; S-Adenosyl-L-methionine [PMID 35490796].
XRCC1 is affected by U0126 [PMID 26046675]; acrylamide [PMID 32763439]; all-trans-retinoic acid [PMID 16604517, 33167477]; arsenite(3-) [PMID 23974009]; benzo[a]pyrene [PMID 17690111, 28461126]; bisphenol A [PMID 28628672, 31675489, 37567409]; cadmium atom [PMID 35301059]; cadmium dichloride [PMID 22112500, 26472689]; caffeine [PMID 35688186]; carbamazepine [PMID 25979313]; chlorpyrifos [PMID 28887667]; cisplatin [PMID 27594783, 30871063]; copper(II) sulfate [PMID 19549813]; coumarin [PMID 35688186]; curcumin [PMID 21332098]; cytarabine [PMID 19194470]; decabromodiphenyl ether [PMID 31675489]; deoxynivalenol [PMID 24355168]; dexamethasone [PMID 28628672]; doxorubicin [PMID 29803840, 34783124, 36634904]; ethanol [PMID 22056336]; ethyl methanesulfonate [PMID 21071726]; etoposide [PMID 26046675]; fluoranthene [PMID 17690111]; folic acid [PMID 35490796].
XRCC1 is affected by ginsenoside Rg1 [PMID 34783124]; hydrogen peroxide [PMID 21751221, 29185360]; indometacin [PMID 28628672]; ivermectin [PMID 32959892]; lead(0) [PMID 19921347]; lipopolysaccharide [PMID 22777745]; lupeol [PMID 27235710]; mancozeb [PMID 27235710]; metformin [PMID 29185360]; methyl methanesulfonate [PMID 23649840]; olaparib [PMID 35778544]; paraquat [PMID 28428137]; polyphenol [PMID 15465739]; reactive oxygen species [PMID 16124896]; sodium arsenite [PMID 12634122, 29361514]; styrene [PMID 21030303]; sunitinib [PMID 31533062]; temozolomide [PMID 31758290]; troglitazone [PMID 19631733]; tunicamycin [PMID 22378314]; usnic acid [PMID 22777745]; valproic acid [PMID 29154799]; veliparib [PMID 35778544].